Starch and sucrose metabolism in Acinetobacter baumannii ATCC 17978
Subsystem of iACB23LX: Novel high-quality model of A. baumannii ATCC 17978 (BioModels MODEL2309120001), a genome-scale metabolic model of Acinetobacter baumannii ATCC 17978. It holds 6 reactions and 7 genes.

- Cellobiose + H2O ⇌ 2 D-Glucose in the cytosol. Beta-glucosidase (EC 3.2.1.21, 3.2.1.74), no gene assigned.
- D-Glucose 1-phosphate + H+ + UTP → Diphosphate + UDPglucose in the cytosol. UTP-glucose-1-phosphate uridylyltransferase (irreversible) (EC 2.7.7.64, 2.7.7.9), encoded by YP_001083159.1.
- D-Glucose 1-phosphate ⇌ D-Glucose 6-phosphate in the cytosol. Phosphoglucomutase (EC 5.4.2.2, 5.4.2.5, 5.4.2.8), encoded by YP_001083163.1 or YP_001083921.1 or YP_001084687.1.
- D-Glucose 6-phosphate + H2O → D-Glucose + Phosphate in the cytosol. Glucose-6-phosphate phosphatase (EC 3.1.3.58, 3.1.3.9), encoded by YP_001083752.1.
- D-Glucose 6-phosphate ⇌ D-Fructose 6-phosphate in the cytosol. Glucose-6-phosphate isomerase (EC 5.3.1.9), encoded by YP_001083161.1.
- H2O + Alpha,alpha'-Trehalose 6-phosphate → Phosphate + Trehalose in the cytosol. Trehalose-phosphatase (EC 3.1.3.12), encoded by YP_001083844.1.

Genes: YP_001083752.1, YP_001083159.1, YP_001083161.1, YP_001083163.1, YP_001083921.1, YP_001084687.1, YP_001083844.1